tetrahydrofolate biosynthesis II

Organisms with evidence: Chlamydia trachomatis, Escherichia coli str. K-12 substr. MG1655, Lathyrus oleraceus
Source: MetaCyc
The source copy stores no step order; order and directions below are inferred from shared metabolites.

Steps:
1. (7,8-dihydropterin-6-yl)methyl diphosphate + 4-aminobenzoate => 7,8-dihydropteroate + diphosphate (EC 2.5.1.15; H2PTEROATESYNTH-RXN)
   enzyme: dihydropteroate synthase [Chlamydia trachomatis], encoded by folKP (CT_613)
   enzyme: dihydropteroate synthase [Escherichia coli], encoded by folP (b3177); cofactors: Mg2+; inhibited by 7,8-dihydropteroate (competitive), N-(4-aminobenzoyl)-L-glutamate (competitive), a diaryl sulfone derivative (competitive), a sulfonamide (competitive), a 5-nitroisocytosine derivative (competitive); located in cytosol
   enzyme: (2-amino-4-hydroxy-7,8-dihydropteridin-6-yl)methyl-diphosphate:4-aminobenzoate 2-amino-4-hydroxydihydropteridine-6-methenyltransferase, gene not recorded (protein HPPK/DHPS subunit); activated by Mg2+; inhibited by 7,8-dihydropteroate (competitive), EDTA
   enzyme: dihydropteroate synthase [Pisum sativum], encoded by HPPK/DHPS
2. 7,8-dihydropteroate + FADH2 => tetrahydropteroate + FAD + H+ (EC 1.5.8.-; RXN2DNV-42)
   enzyme: dihydropteroate reductase, gene not recorded
3. L-glutamate + tetrahydropteroate + ATP => 5,6,7,8-tetrahydrofolate + phosphate + ADP + H+ (EC 6.3.2.12; RXN2DNV-43)
   enzyme: tetrahydrofolate synthase, gene not recorded

Genes (3): folKP, folP, HPPK/DHPS

Identifier: PWY2DNV-11
Synonyms: folic acid biosynthesis II; folate biosynthesis II; THF biosynthesis II
Pathway class: Folate Biosynthesis
Expected taxonomic range: Bacteria; Archaea
Key reactions: RXN-8850
